KT 5823
Oryctolagus cuniculus, Comparative Toxicogenomics Database, MeSH C073601

Effects on cell and tissue processes:
- [KT 5823 results in increased negative regulation of protein serine/threonine kinase activity] which results in decreased cGMP-dependent protein kinase activity, in Aorta (PMID 32717242)
- KT 5823 results in increased negative regulation of protein serine/threonine kinase activity, in Aorta (PMID 32717242)
- KT 5823 inhibits the reaction [empagliflozin inhibits the reaction [Phenylephrine results in increased positive regulation of vasoconstriction]], in Aorta (PMID 32717242)
- KT 5823 inhibits the reaction [tricarbonylchloro(glycinato)ruthenium(II) inhibits the reaction [Sodium Chloride results in increased tubuloglomerular feedback]], in Kidney, Arterioles (PMID 22771768)
- KT 5823 promotes the reaction [Sodium Chloride results in increased tubuloglomerular feedback], in Kidney, Arterioles (PMID 22771768)
- KT 5823 inhibits the reaction [remogliflozin etabonate results in increased vasodilation], in Femoral Artery (PMID 39788209)
